6-Deoxy-D-galactose
KEGG compound C01018
Also called: D-Fucose

Properties:
  Formula: C6H12O5
  Exact mass: 164.0685
  Mol weight: 164.16

Classification:
  Compounds with biological roles > Carbohydrates > Monosaccharides > Deoxy sugars
  Nucleotide sugars [br08020.html] > Monosaccharides vs nucleotides

Cross-references:
  CAS: 3615-37-0
  PubChem: 4263
  ChEBI: 2179
  PDB-CCD: FCA[PDBj] FCB[PDBj]
  NIKKAJI: J92.795C
